Pathway: phospholipid metabolism
Organism: Salmonella choleraesuis (strain SC-B67)

Class: Lipid metabolism

Member: Phosphate acyltransferase, gene plsX (SCH_1140), UniProt Q57QG5, EC 2.3.1.274
  a fatty acyl-[ACP] + phosphate = an acyl phosphate + holo-[ACP] [RHEA:42292]
  Location: Cytoplasm
  Evidence for the pathway: by sequence model
Member: Glycerol-3-phosphate acyltransferase, gene plsY (SCH_3154), UniProt Q57JQ2, EC 2.3.1.15, 2.3.1.n5
  sn-glycerol 3-phosphate + an acyl-CoA = a 1-acyl-sn-glycero-3-phosphate + CoA [RHEA:15325]
  a fatty acyl-[ACP] + sn-glycerol 3-phosphate = a 1-acyl-sn-glycero-3-phosphate + holo-[ACP] [RHEA:42300]
  Location: Cell inner membrane; Multi-pass membrane protein
  Evidence for the pathway: by sequence model
